Amino Acid Metabolism in Dehalococcoides
Subsystem of Islam2010_Dehalococcoides_Metabolism (BioModels MODEL1011080003), a genome-scale metabolic model of Dehalococcoides. It holds 138 reactions and 131 genes.

1. alanine racemase (ALAR), EC 5.1.1.1
   L Alanine <-> D Alanine  (cytosol)

2. D alanine D alanine ligase reversible (ALAALA), EC 6.3.2.4
   2 D Alanine + ATP <-> ADP + D Alanyl D alanine + H + Phosphate  (cytosol)
   Genes: 154

3. Alanyl tRNA synthetase (ALATRS), EC 6.1.1.7
   L Alanine + ATP + tRNA Ala HOX -> L Alanyl tRNA Ala + AMP + Diphosphate  (cytosol)
   Genes: 14

4. 3 Fumarylpyruvate acylhydrolase (APYRH), EC 3.7.1.5
   3 Fumarylpyruvate + H2O -> Fumarate + H + Pyruvate  (cytosol)
   Genes: 325

5. argininosuccinate lyase (ARGSL), EC 4.3.2.1
   N omega L Arginino succinate <-> L Arginine + Fumarate  (cytosol)
   Genes: 335

6. arginine decarboxylase (ARGDC), EC 4.1.1.19
   L Arginine + H -> Agmatine + CO2  (cytosol)
   Genes: 124

7. agmatinase (AGMT), EC 3.5.3.11
   Agmatine + H2O -> Putrescine + Urea  (cytosol)

8. Homospermidine synthase (HSPMS), EC 2.5.1.44
   2 Putrescine -> Homospermidine + Ammonium  (cytosol)

9. Arginyl tRNA synthetase (ARGTRS), EC 6.1.1.19
   L Arginine + ATP + tRNA Arg HOX -> AMP + L Arginyl tRNA Arg + Diphosphate  (cytosol)
   Genes: 337

10. 2 aceto 2 hydroxybutanoate synthase (ACHBS), EC 2.2.1.6
   2 Oxobutanoate + H + Pyruvate -> S 2 Aceto 2 hydroxybutanoate + CO2  (cytosol)
   Genes: 222 and 223

11. ketol acid reductoisomerase 2 Acetolactate (KARA2), EC 1.1.1.86
   S 2 Aceto 2 hydroxybutanoate + H + Nicotinamide adenine dinucleotide phosphate reduced <-> R 2 3 Dihydroxy 3 methylpentanoate + Nicotinamide adenine dinucleotide phosphate  (cytosol)
   Genes: 221

12. Dihydroxy acid dehydratase 2 3 dihydroxy 3 methylpentanoate (DHAD2), EC 4.2.1.9
   R 2 3 Dihydroxy 3 methylpentanoate -> S 3 Methyl 2 oxopentanoate + H2O  (cytosol)
   Genes: 224

13. isoleucine transaminase (ILETA), EC 2.6.1.42
   2 Oxoglutarate + L Isoleucine <-> S 3 Methyl 2 oxopentanoate + L Glutamate  (cytosol)
   Genes: 5

14. 2 oxoisovalerate dehydrogenase acylating 3 methyl 2 oxopentanoate (OIVD3), EC 1.2.1.25
   S 3 Methyl 2 oxopentanoate + Coenzyme A + Nicotinamide adenine dinucleotide -> 2 Methylbutanoyl CoA + CO2 + Nicotinamide adenine dinucleotide reduced  (cytosol)

15. N acetylglutamate synthase (ACGS), EC 2.3.1.1
   Acetyl CoA + L Glutamate -> N Acetyl L glutamate + Coenzyme A + H  (cytosol)
   Genes: 331 or (100 or 119)

16. acetylglutamate kinase (ACGK), EC 2.7.2.8
   N Acetyl L glutamate + ATP -> N Acetyl L glutamyl 5 phosphate + ADP  (cytosol)
   Genes: 332

17. N acetyl g glutamyl phosphate reductase (AGPR), EC 1.2.1.38
   N Acetyl L glutamate 5 semialdehyde + Nicotinamide adenine dinucleotide phosphate + Phosphate <-> N Acetyl L glutamyl 5 phosphate + H + Nicotinamide adenine dinucleotide phosphate reduced  (cytosol)
   Genes: 405

18. ornithine transacetylase (ORNTAC), EC 2.3.1.35
   N2 Acetyl L ornithine + L Glutamate <-> N Acetyl L glutamate + L Ornithine  (cytosol)
   Genes: 331

19. ornithine carbamoyltransferase (OCBT), EC 2.1.3.3
   Carbamoyl phosphate + L Ornithine <-> L Citrulline + H + Phosphate  (cytosol)
   Genes: 362

20. argininosuccinate synthase (ARGSS), EC 6.3.4.5
   L Aspartate + ATP + L Citrulline -> AMP + N omega L Arginino succinate + H + Diphosphate  (cytosol)
   Genes: 334

21. ornithine decarboxylase (ORNDC), EC 4.1.1.17
   H + L Ornithine -> CO2 + Putrescine  (cytosol)
   Genes: 124

22. ornithine transaminase (ORNTA), EC 2.6.1.13
   2 Oxoglutarate + L Ornithine -> L Glutamate + L Glutamate 5 semialdehyde  (cytosol)
   Genes: 333

23. L glutamate 5 semialdehyde dehydratase spontaneous (G5SADs)
   L Glutamate 5 semialdehyde <-> 1 Pyrroline 5 carboxylate + H + H2O  (cytosol)

24. pyrroline 5 carboxylate reductase (P5CR), EC 1.5.1.2
   1 Pyrroline 5 carboxylate + 2 H + Nicotinamide adenine dinucleotide phosphate reduced -> Nicotinamide adenine dinucleotide phosphate + L Proline  (cytosol)
   Genes: 45

25. Prolyl tRNA synthetase (PROTRS), EC 6.1.1.15
   ATP + L Proline + tRNA Pro HOX -> AMP + Diphosphate + L Prolyl tRNA Pro  (cytosol)
   Genes: 56

26. acetylornithine transaminase (ACOTA), EC 2.6.1.11
   N2 Acetyl L ornithine + 2 Oxoglutarate <-> N Acetyl L glutamate 5 semialdehyde + L Glutamate  (cytosol)
   Genes: 333

27. L alanine transaminase (ALATA_L), EC 2.6.1.2
   2 Oxoglutarate + L Alanine <-> L Glutamate + Pyruvate  (cytosol)
   Genes: 351

28. aspartate transaminase (ASPTA1), EC 2.6.1.1
   2 Oxoglutarate + L Aspartate <-> L Glutamate + Oxaloacetate  (cytosol)
   Genes: 190 or 139 or 351

29. LL Diaminopimelate aminotransferase (DAPAT)
   LL 2 6 Diaminoheptanedioate + 2 Oxoglutarate <-> L Glutamate + H + H2O + 2 3 4 5 Tetrahydrodipicolinate  (cytosol)
   Genes: 190

30. glutamine synthetase (GLNS), EC 6.3.1.2
   ATP + L Glutamate + Ammonium -> ADP + L Glutamine + H + Phosphate  (cytosol)
   Genes: 290 or 454

31. anthranilate synthase (ANS1), EC 4.1.3.27
   Chorismate + L Glutamine -> Anthranilate + L Glutamate + H + Pyruvate  (cytosol)
   Genes: 373 and 374

32. anthranilate phosphoribosyltransferase (ANPRT), EC 2.4.2.18
   Anthranilate + 5 Phospho alpha D ribose 1 diphosphate -> Diphosphate + N 5 Phospho D ribosyl anthranilate  (cytosol)
   Genes: 28 or 375

33. phosphoribosylanthranilate isomerase (PRAI), EC 5.3.1.24
   N 5 Phospho D ribosyl anthranilate <-> 1 2 Carboxyphenylamino 1 deoxy D ribulose 5 phosphate  (cytosol)
   Genes: 377

34. indole 3 glycerol phosphate synthase (IGPS), EC 4.1.1.48
   1 2 Carboxyphenylamino 1 deoxy D ribulose 5 phosphate + H -> C 3 Indolyl glycerol 3 phosphate + CO2 + H2O  (cytosol)
   Genes: 376

35. tryptophan synthase indoleglycerol phosphate (TRPS1), EC 4.2.1.20
   C 3 Indolyl glycerol 3 phosphate + L Serine -> Glyceraldehyde 3 phosphate + H2O + L Tryptophan  (cytosol)
   Genes: 380 and (379 or 287)

36. Tryptophanyl tRNA synthetase (TRPTRS), EC 6.1.1.2
   ATP + tRNA Trp HOX + L Tryptophan -> AMP + Diphosphate + L Tryptophanyl tRNA Trp  (cytosol)
   Genes: 352

37. glutamate 5 kinase (GLU5K), EC 2.7.2.11
   ATP + L Glutamate -> ADP + L Glutamate 5 phosphate  (cytosol)
   Genes: 341

38. Glutamyl tRNA synthetase (GLUTRS), EC 6.1.1.17
   ATP + L Glutamate + tRNA Glu HOX -> AMP + L Glutamyl tRNA Glu + Diphosphate  (cytosol)
   Genes: 357

39. glutaminyl tRNA synthase glutamine hydrolysing (GLUADT)
   ATP + L Glutamine + L Glutamyl tRNA Glu + H2O -> ADP + L Glutaminyl tRNA Gln + L Glutamate + H + Phosphate  (cytosol)
   Genes: 349 and 350 and 390

40. histidinol phosphate transaminase (HSTPT), EC 2.6.1.9
   L Glutamate + 3 Imidazol 4 yl 2 oxopropyl phosphate -> 2 Oxoglutarate + H + L Histidinol phosphate  (cytosol)
   Genes: 231

41. glutamate synthase NADPH (GLUSy), EC 1.4.1.13
   2 Oxoglutarate + L Glutamine + H + Nicotinamide adenine dinucleotide phosphate reduced -> 2 L Glutamate + Nicotinamide adenine dinucleotide phosphate  (cytosol)
   Genes: (26 or 295 or 244) or ((292 and 293) or 11)

42. leucine transaminase (LEUTA), EC 2.6.1.42
   2 Oxoglutarate + L Leucine <-> 4 Methyl 2 oxopentanoate + L Glutamate  (cytosol)
   Genes: 5

43. 2 oxoisovalerate dehydrogenase acylating 4 methyl 2 oxopentaoate (OIVD1), EC 1.2.1.25
   4 Methyl 2 oxopentanoate + Coenzyme A + Nicotinamide adenine dinucleotide <-> CO2 + Isovaleryl CoA + Nicotinamide adenine dinucleotide reduced  (cytosol)

44. phenylalanine transaminase (PHETA1), EC 2.6.1.58
   2 Oxoglutarate + L Phenylalanine <-> L Glutamate + Phenylpyruvate  (cytosol)
   Genes: 231

45. 3 phosphoserine aminotransferase (PSERTr), EC 2.6.1.52
   3 Phosphohydroxypyruvate + L Glutamate <-> 2 Oxoglutarate + O Phospho L serine  (cytosol)
   Genes: 146

46. homocitrate synthase (HCITS), EC 4.1.3.21
   Acetyl CoA + 2 Oxoglutarate + H2O -> Coenzyme A + H + Homocitrate  (cytosol)
   Genes: 404

47. saccharopine dehydrogenase NAD L lysine forming (SACCD2), EC 1.5.1.7
   L Saccharopine + H2O + Nicotinamide adenine dinucleotide <-> 2 Oxoglutarate + H + L Lysine + Nicotinamide adenine dinucleotide reduced  (cytosol)
   Genes: 4

48. succinyldiaminopimelate transaminase (SDPTA), EC 2.6.1.17
   2 Oxoglutarate + N Succinyl LL 2 6 diaminoheptanedioate <-> L Glutamate + N Succinyl 2 L amino 6 oxoheptanedioate  (cytosol)
   Genes: 333

49. tyrosine transaminase (TYRTA), EC 2.6.1.5
   2 Oxoglutarate + L Tyrosine <-> 3 4 Hydroxyphenyl pyruvate + L Glutamate  (cytosol)
   Genes: 231

50. valine transaminase (VALTA), EC 2.6.1.42
   2 Oxoglutarate + L Valine <-> 3 Methyl 2 oxobutanoate + L Glutamate  (cytosol)
   Genes: 5

51. 2 isopropylmalate synthase (IPPS), EC 4.1.3.12
   3 Methyl 2 oxobutanoate + Acetyl CoA + H2O -> 3 Carboxy 3 hydroxy 4 methylpentanoate + Coenzyme A + H  (cytosol)
   Genes: 220 or 216

52. 2 isopropylmalate hydratase (IPPMIb), EC 4.2.1.33
   2 Isopropylmaleate + H2O <-> 3 Carboxy 3 hydroxy 4 methylpentanoate  (cytosol)
   Genes: 93 and 94 and 218 and 219

53. 2 oxoisovalerate dehydrogenase acylating 3 methyl 2 oxobutanoate (OIVD2), EC 1.2.1.25
   3 Methyl 2 oxobutanoate + Coenzyme A + Nicotinamide adenine dinucleotide -> CO2 + Isobutyryl CoA + Nicotinamide adenine dinucleotide reduced  (cytosol)

54. lysine 2 3 aminomutase (LYSAM), EC 5.4.3.2
   L Lysine <-> 3S 3 6 Diaminohexanoate  (cytosol)
   Genes: 153 or 48

55. Lysyl tRNA synthetase (LYSTRS), EC 6.1.1.6
   ATP + L Lysine + tRNA Lys HOX -> AMP + L Lysine tRNA Lys + Diphosphate  (cytosol)
   Genes: 141 or 247

56. phosphoserine phosphatase L serine (PSP_L), EC 3.1.3.3
   H2O + O Phospho L serine -> Phosphate + L Serine  (cytosol)
   Genes: 324

57. glycine hydroxymethyltransferase (GHMT), EC 2.1.2.1
   L Serine + 5 6 7 8 Tetrahydrofolate <-> Glycine + H2O + 5 10 Methylenetetrahydrofolate  (cytosol)
   Genes: 87

58. Glycyl tRNA synthetase (GLYTRS), EC 6.1.1.14
   ATP + Glycine + tRNA Gly HOX -> AMP + Glycyl tRNA Gly + Diphosphate  (cytosol)
   Genes: 206

59. threonine aldolase (THRA), EC 4.1.2.5
   L Threonine <-> Acetaldehyde + Glycine  (cytosol)
   Genes: 415

60. 5 10 methylenetetrahydrofolate reductase NADP (MTHFR1), EC 1.7.99.5
   2 H + 5 10 Methylenetetrahydrofolate + Nicotinamide adenine dinucleotide phosphate reduced -> 5 Methyltetrahydrofolate + Nicotinamide adenine dinucleotide phosphate  (cytosol)

61. methionine synthase (METS), EC 2.1.1.13
   5 Methyltetrahydrofolate + L Homocysteine -> H + L Methionine + 5 6 7 8 Tetrahydrofolate  (cytosol)

62. methionine adenosyltransferase (METAT), EC 2.5.1.6
   ATP + H2O + L Methionine -> S Adenosyl L methionine + Phosphate + Diphosphate  (cytosol)
   Genes: 115

63. L methionine S oxide reductase H2O2 (METSR_S2)
   Hydrogen peroxide + L Methionine -> H2O + L Methionine S oxide  (cytosol)
   Genes: 438 or 330

64. L methionine S oxide reductase trdrd (METSR_S1), EC 1.8.4.13, 1.8.4.14
   L Methionine S oxide + Reduced thioredoxin -> H2O + L Methionine + Oxidized thioredoxin  (cytosol)
   Genes: 438 or 330

65. Methionyl tRNA synthetase (METTRS), EC 6.1.1.10
   ATP + L Methionine + tRNA Met HOX -> AMP + L Methionyl tRNA Met + Diphosphate  (cytosol)
   Genes: 66

66. Methionyl tRNA formyltransferase (FMETTRS), EC 2.1.2.9
   10 Formyltetrahydrofolate + L Methionyl tRNA Met -> N Formylmethionyl tRNA + 5 6 7 8 Tetrahydrofolate  (cytosol)
   Genes: 411

67. formate tetrahydrofolate ligase (FTHFLr), EC 6.3.4.3
   ATP + Formate + 5 6 7 8 Tetrahydrofolate <-> 10 Formyltetrahydrofolate + ADP + Phosphate  (cytosol)
   Genes: 175

68. adenosine 5 phosphosulfate reductase (APSPT)
   Adenosine 5 phosphosulfate + Reduced thioredoxin <-> AMP + 2 H + Sulfite + Oxidized thioredoxin  (cytosol)

69. sulfite reductase NADPH2 (SULR), EC 1.8.1.2
   3 H2O + Hydrogen sulfide + 3 Nicotinamide adenine dinucleotide phosphate <-> 4 H + 3 Nicotinamide adenine dinucleotide phosphate reduced + Sulfite  (cytosol)

70. serine O acetyltransferase (SERAT), EC 2.3.1.30
   Acetyl CoA + L Serine <-> O Acetyl L serine + Coenzyme A  (cytosol)
   Genes: 398

71. cysteine synthase (CYSS), EC 4.2.99.8
   O Acetyl L serine + Hydrogen sulfide -> Acetate + L Cysteine  (cytosol)
   Genes: 299

72. O Acetyl L homoserine acetate lyase adding methanethiol (METACH), EC 4.2.99.10
   O Acetyl L homoserine + Hydrogen sulfide <-> Acetate + L Homocysteine  (cytosol)

73. Cysteinyl tRNA synthetase (CYSTRS), EC 6.1.1.16
   ATP + L Cysteine + tRNA Cys HOX -> AMP + L Cysteinyl tRNA Cys + Diphosphate  (cytosol)
   Genes: 18

74. L serine deaminase (SERD_Lr), EC 4.3.1.17
   L Serine <-> Ammonium + Pyruvate  (cytosol)
   Genes: 320

75. acetolactate synthase Also catalyzes ACHBS (ACLS), EC 4.1.3.18
   H + 2 Pyruvate -> S 2 Acetolactate + CO2  (cytosol)
   Genes: 222 and 223

76. ketol acid reductoisomerase 2 3 dihydroxy 3 methylbutanoate (KARA1), EC 1.1.1.86
   R 2 3 Dihydroxy 3 methylbutanoate + Nicotinamide adenine dinucleotide phosphate <-> S 2 Acetolactate + H + Nicotinamide adenine dinucleotide phosphate reduced  (cytosol)
   Genes: 221

77. R citramalate synthase (CITRMS)
   Acetyl CoA + H + H2O + Pyruvate <-> 3R citramalate + Coenzyme A  (cytosol)
   Genes: 216

78. Isopropylmalate isomerase (IPMI1), EC 4.2.1.35
   3R citramalate <-> Citraconate + H2O  (cytosol)
   Genes: 93 and 94 and 218 and 219

79. Isopropylmalate isomerase (IPMI2)
   Citraconate + H2O <-> D erythro 3 Methylmalate  (cytosol)
   Genes: 93 and 94 and 218 and 219

80. Isopropylmalate dehydrogenase (IPMDH)
   D erythro 3 Methylmalate + Nicotinamide adenine dinucleotide <-> 2 Oxobutanoate + CO2 + 2 H + Nicotinamide adenine dinucleotide reduced  (cytosol)
   Genes: 217

81. dihydrodipicolinate synthase (DHDPS), EC 4.2.1.52
   L Aspartate 4 semialdehyde + Pyruvate -> 2 3 Dihydrodipicolinate + H + 2 H2O  (cytosol)
   Genes: 277

82. dihydrodipicolinate reductase NADPH (DHDPRy), EC 1.3.1.26
   2 3 Dihydrodipicolinate + H + Nicotinamide adenine dinucleotide phosphate reduced -> Nicotinamide adenine dinucleotide phosphate + 2 3 4 5 Tetrahydrodipicolinate  (cytosol)
   Genes: 275

83. tetrahydropicolinate succinylase (THDPS), EC 2.3.1.117
   H2O + Succinyl CoA + 2 3 4 5 Tetrahydrodipicolinate -> Coenzyme A + N Succinyl 2 L amino 6 oxoheptanedioate  (cytosol)
   Genes: 121

84. Seryl tRNA synthetase (SERTRS), EC 6.1.1.11
   ATP + L Serine + tRNA Ser HOX -> AMP + Diphosphate + L Seryl tRNA Ser  (cytosol)
   Genes: 140

85. histidinol phosphatase (HISTP), EC 3.1.3.15
   H2O + L Histidinol phosphate -> L Histidinol + Phosphate  (cytosol)
   Genes: 424

86. histidinol dehydrogenase (HISTD), EC 1.1.1.23
   H2O + L Histidinol + 2 Nicotinamide adenine dinucleotide -> 3 H + L Histidine + 2 Nicotinamide adenine dinucleotide reduced  (cytosol)
   Genes: 232

87. Histidyl tRNA synthetase (HISTRS), EC 6.1.1.21
   ATP + L Histidine + tRNA His HOX -> AMP + L Histidyl tRNA His + Diphosphate  (cytosol)
   Genes: 3 or 234

88. Glutaminyl tRNA synthetase (GLNTRS), EC 6.1.1.18
   ATP + L Glutamine + tRNA Gln HOX -> AMP + L Glutaminyl tRNA Gln + Diphosphate  (cytosol)
   Genes: 357

89. Imidazole glycerol 3 phosphate synthase (IG3PS), EC 2.4.2.-, 4.1.3.-, 4.3.2.
   L Glutamine + 5 5 phospho 1 deoxyribulos 1 ylamino methylideneamino 1 5 phosphoribosyl imidazole 4 carboxamide -> 5 Amino 1 5 Phospho D ribosyl imidazole 4 carboxamide + D erythro 1 Imidazol 4 yl glycerol 3 phosphate + L Glutamate + 2 H  (cytosol)
   Genes: 294 or 273 or 297

90. imidazoleglycerol phosphate dehydratase (IGPDH), EC 4.2.1.19
   D erythro 1 Imidazol 4 yl glycerol 3 phosphate + H -> H2O + 3 Imidazol 4 yl 2 oxopropyl phosphate  (cytosol)
   Genes: 230

91. dihydroxy acid dehydratase 2 3 dihydroxy 3 methylpentanoate (DHAD3), EC 4.2.1.9
   R 2 3 Dihydroxy 3 methylpentanoate -> R 2 Oxo 3 methylpentanoate + H2O  (cytosol)
   Genes: 224

92. asparagine synthetase (ASNS2), EC 6.3.1.1
   L Aspartate + ATP + Ammonium -> AMP + L Asparagine + H + Diphosphate  (cytosol)
   Genes: 42

93. aspartate kinase (ASPK), EC 2.7.2.4
   L Aspartate + ATP <-> 4 Phospho L aspartate + ADP  (cytosol)
   Genes: 407

94. aspartate semialdehyde dehydrogenase (ASAD), EC 1.2.1.11
   L Aspartate 4 semialdehyde + Nicotinamide adenine dinucleotide phosphate + Phosphate <-> 4 Phospho L aspartate + H + Nicotinamide adenine dinucleotide phosphate reduced  (cytosol)
   Genes: 276

95. L aspartase (ASPT), EC 4.3.1.1
   L Aspartate -> Fumarate + Ammonium  (cytosol)
   Genes: 335

96. Aspartyl tRNA synthetase (ASPTRS), EC 6.1.1.12
   L Aspartate + ATP + tRNA Asp HOX -> AMP + L Aspartyl tRNA Asp + Diphosphate  (cytosol)
   Genes: 177

97. ATP phosphoribosyltransferase (ATPPRT), EC 2.4.2.17
   ATP + 5 Phospho alpha D ribose 1 diphosphate -> Diphosphate + 1 5 Phosphoribosyl ATP  (cytosol)
   Genes: 233

98. phosphoribosyl ATP pyrophosphatase (PRATPP), EC 3.6.1.31
   H2O + 1 5 Phosphoribosyl ATP -> H + Diphosphate + 1 5 Phosphoribosyl AMP  (cytosol)
   Genes: 347

99. phosphoribosyl AMP cyclohydrolase (PRAMPC), EC 3.5.4.19
   H + H2O + 1 5 Phosphoribosyl AMP -> 1 5 Phosphoribosyl 5 5 phosphoribosylamino methylideneaminoimidazole 4 carboxamide  (cytosol)
   Genes: 347

100. 1 5 phosphoribosyl 5 5 phosphoribosylamino methylideneamino imidazole 4 carboxamide isomerase (PRMICI), EC 5.3.1.16
   1 5 Phosphoribosyl 5 5 phosphoribosylamino methylideneaminoimidazole 4 carboxamide <-> 5 5 phospho 1 deoxyribulos 1 ylamino methylideneamino 1 5 phosphoribosyl imidazole 4 carboxamide  (cytosol)
   Genes: 348

101. 3 deoxy D arabino heptulosonate 7 phosphate synthetase (DAHPS), EC 4.1.2.15
   D Erythrose 4 phosphate + H2O + Phosphoenolpyruvate -> 2 Dehydro 3 deoxy D arabino heptonate 7 phosphate + Phosphate  (cytosol)
   Genes: 110 or 378

102. 3 dehydroquinate synthase (DHQS), EC 4.2.3.4
   2 Dehydro 3 deoxy D arabino heptonate 7 phosphate -> 3 Dehydroquinate + Phosphate  (cytosol)
   Genes: 109 or 72

103. 3 dehydroquinate dehydratase (DHQD), EC 4.2.1.10
   3 Dehydroquinate <-> 3 Dehydroshikimate + H2O  (cytosol)
   Genes: 108

104. shikimate dehdrogenase (SHK3D), EC 1.1.1.25
   3 Dehydroshikimate + H + Nicotinamide adenine dinucleotide phosphate reduced <-> Nicotinamide adenine dinucleotide phosphate + Shikimate  (cytosol)
   Genes: 107

105. shikimate kinase (SHKK), EC 2.7.1.71
   ATP + Shikimate -> ADP + H + Shikimate 5 phosphate  (cytosol)
   Genes: 106

106. 3 phosphoshikimate 1 carboxyvinyltransferase (PSCVT), EC 2.5.1.19
   Phosphoenolpyruvate + Shikimate 5 phosphate <-> 5 O 1 Carboxyvinyl 3 phosphoshikimate + Phosphate  (cytosol)
   Genes: 105

107. chorismate synthase (CHORS), EC 4.2.3.5
   5 O 1 Carboxyvinyl 3 phosphoshikimate -> Chorismate + Phosphate  (cytosol)
   Genes: 104

108. chorismate mutase (CHORM), EC 5.4.99.5
   Chorismate -> Prephenate  (cytosol)
   Genes: 103 or 389

109. prephenate dehydrogenase (PPND), EC 1.3.1.12
   Nicotinamide adenine dinucleotide + Prephenate -> 3 4 Hydroxyphenyl pyruvate + CO2 + Nicotinamide adenine dinucleotide reduced  (cytosol)
   Genes: 102

110. prephenate dehydratase (PPNDH), EC 4.2.1.51
   H + Prephenate -> CO2 + H2O + Phenylpyruvate  (cytosol)
   Genes: 103 or 389

111. dihydroxy acid dehydratase 2 3 dihydroxy 3 methylbutanoate (DHAD1), EC 4.2.1.9
   R 2 3 Dihydroxy 3 methylbutanoate -> 3 Methyl 2 oxobutanoate + H2O  (cytosol)
   Genes: 224

112. formylmethionine deformylase (FMETDF), EC 3.5.1.31
   N Formyl L methionine + H2O -> Formate + L Methionine  (cytosol)
   Genes: 199

113. glycine cleavage complex (GCCc), EC 1.8.1.4
   Dihydrolipolprotein + Nicotinamide adenine dinucleotide -> H + Lipoylprotein + Nicotinamide adenine dinucleotide reduced  (cytosol)
   Genes: 188

114. carbonate dehydratase HCO3 equilibration reaction (HCO3E), EC 4.2.1.1
   CO2 + H2O <-> H + Bicarbonate  (cytosol)

115. Acetyl CoAL homoserine O acetyltransferase (HSAT), EC 2.3.1.31
   Acetyl CoA + L Homoserine <-> O Acetyl L homoserine + Coenzyme A  (cytosol)
   Genes: 7

116. homoserine dehydrogenase NADPH (HSDy), EC 1.1.1.3
   L Homoserine + Nicotinamide adenine dinucleotide phosphate <-> L Aspartate 4 semialdehyde + H + Nicotinamide adenine dinucleotide phosphate reduced  (cytosol)
   Genes: 321

117. homoserine kinase (HSK), EC 2.7.1.39
   ATP + L Homoserine -> ADP + H + O Phospho L homoserine  (cytosol)
   Genes: 74 or 303

118. threonine synthase (THRS), EC 4.2.3.1
   H2O + O Phospho L homoserine -> Phosphate + L Threonine  (cytosol)
   Genes: 320

119. L threonine deaminase (THRD_L), EC 4.3.1.19
   L Threonine -> 2 Oxobutanoate + Ammonium  (cytosol)
   Genes: 320

120. Threonyl tRNA synthetase (THRTRS), EC 6.1.1.3
   ATP + L Threonine + tRNA Thr HOX -> AMP + Diphosphate + L Threonyl tRNA Thr  (cytosol)
   Genes: 197

121. Isoleucyl tRNA synthetase (ILETRS), EC 6.1.1.5
   ATP + L Isoleucine + tRNA Ile HOX -> AMP + L Isoleucyl tRNA Ile + Diphosphate  (cytosol)
   Genes: 288

122. 3 isopropylmalate dehydrogenase (IPMD), EC 1.1.1.85
   3 Carboxy 2 hydroxy 4 methylpentanoate + Nicotinamide adenine dinucleotide -> 3 Carboxy 4 methyl 2 oxopentanoate + H + Nicotinamide adenine dinucleotide reduced  (cytosol)
   Genes: 217

123. 2 Oxo 4 methyl 3 carboxypentanoate decarboxylation (OMCDC), EC 1.1.1.85
   3 Carboxy 4 methyl 2 oxopentanoate + H -> 4 Methyl 2 oxopentanoate + CO2  (cytosol)

124. 3 isopropylmalate dehydratase (IPPMIa), EC 4.2.1.33
   3 Carboxy 2 hydroxy 4 methylpentanoate <-> 2 Isopropylmaleate + H2O  (cytosol)
   Genes: 93 and 94 and 218 and 219

125. Leucyl tRNA synthetase (LEUTRS), EC 6.1.1.4
   ATP + L Leucine + tRNA Leu HOX -> AMP + L Leucyl tRNA Leu + Diphosphate  (cytosol)
   Genes: 46

126. 5 methylthioribose 1 phosphate isomerase (MTRI), EC 5.3.1.23
   5 Methylthio 5 deoxy D ribose 1 phosphate <-> 5 Methylthio 5 deoxy D ribulose 1 phosphate  (cytosol)
   Genes: 118

127. phosphoglycerate dehydrogenase (PGCD), EC 1.1.1.95
   3 Phospho D glycerate + Nicotinamide adenine dinucleotide -> 3 Phosphohydroxypyruvate + H + Nicotinamide adenine dinucleotide reduced  (cytosol)
   Genes: 145

128. phosphoglycerate dehydrogenase (PGCDr), EC 1.1.1.95
   3 Phospho D glycerate + Nicotinamide adenine dinucleotide <-> 3 Phosphohydroxypyruvate + H + Nicotinamide adenine dinucleotide reduced  (cytosol)
   Genes: 145

129. Phenylalanyl tRNA synthetase (PHETRS), EC 6.1.1.20
   ATP + L Phenylalanine + tRNA Phe HOX -> AMP + L Phenylalanyl tRNA Phe + Diphosphate  (cytosol)
   Genes: 53 and 54

130. sulfate adenylyltransferase (SADT2), EC 2.7.7.4
   ATP + GTP + H2O + Sulfate -> Adenosine 5 phosphosulfate + GDP + Phosphate + Diphosphate  (cytosol)
   Genes: 282 or 343 or 237 or 283

131. succinyl diaminopimelate desuccinylase (SDPDS), EC 3.5.1.18
   H2O + N Succinyl LL 2 6 diaminoheptanedioate -> LL 2 6 Diaminoheptanedioate + Succinate  (cytosol)
   Genes: 198 or 127

132. diaminopimelate epimerase (DAPE), EC 5.1.1.7
   LL 2 6 Diaminoheptanedioate <-> meso 2 6 Diaminoheptanedioate  (cytosol)
   Genes: 191

133. diaminopimelate decarboxylase (DAPDC), EC 4.1.1.20
   meso 2 6 Diaminoheptanedioate + H -> CO2 + L Lysine  (cytosol)
   Genes: 124

134. superoxide dismutase (SOD), EC 1.15.1.1
   2 H + 2 Superoxide -> Hydrogen peroxide + O2  (cytosol)
   Genes: 272

135. L allo threonine aldolase (THRLAD)
   L Allo threonine -> Acetaldehyde + Glycine  (cytosol)
   Genes: 415

136. threonine phosphate decarboxylase (THRPD)
   H + L Threonine O 3 phosphate -> D 1 Aminopropan 2 ol O phosphate + CO2  (cytosol)
   Genes: 165

137. Tyrosyl tRNA synthetase (TYRTRS), EC 6.1.1.1
   ATP + tRNA Tyr HOX + L Tyrosine -> AMP + Diphosphate + L Tyrosyl tRNA Tyr  (cytosol)
   Genes: 147

138. Valyl tRNA synthetase (VALTRS), EC 6.1.1.9
   ATP + tRNA Val HOX + L Valine -> AMP + Diphosphate + L Valyl tRNA Val  (cytosol)
   Genes: 85